AGPS (alkylglycerone phosphate synthase)
Signalling relations curated in SPIKE. Organism: Homo sapiens.

- Upstream: MYC activates (+) AGPS by transcription regulation. MYC putative target genes [Zeller 2006, PMID 17093053]
- Interacts with: ATG16L1 (IP) [PMID 20562859]